Reaction: Reduced acceptor (MNXM1102419) + Hydroxyheme I (MNXM1130099) = Heme I (MNXM1130098) + Acceptor (MNXM8975) + H2O (WATER)
Not balanced or not checked.

The same reaction in each source database:
- KEGG: Heme I + Acceptor + H2O <=> Hydroxyheme I + Reduced acceptor

Names: heme a synthase
EC numbers: 1.17.99.9 (heme a synthase)
Source identifiers: KEGG R12682
MetaNetX MNXR192769
